TRAV19: pathway-derived functional interactions
Reactome functional interaction network. Organism: Homo sapiens.

TRAV19 acts on [catalysis, same complex, shared input] ZAP70.
TRAV19 acts on [catalysis] GRAP2, LAT, LCP2, PLCG1, PRKCQ.
TRAV19 acts on and is acted on by [catalysis, same complex, shared input] CD247, CD3D, CD3E, CD3G, CD4, HLA-DPA1, HLA-DPB1, HLA-DQA1, HLA-DQA2, HLA-DQB1, HLA-DQB2, HLA-DRA, HLA-DRB1, HLA-DRB3, HLA-DRB4, HLA-DRB5, LCK, TRBC1, TRBV12-3, TRBV7-9.
TRAV19 acts on and is acted on by [catalysis, shared input] TRAC, TRAV29DV5, TRAV8-4.
TRAV19 is acted on by [catalysis] CD274, CSK, PAG1, PDCD1, PDCD1LG2, PTPN11, PTPN22, PTPN6.
TRAV19 is functionally linked, without direction, to [catalysis, inhibition] PTPRC, PTPRJ.
TRAV19 is functionally linked, without direction, to [same complex, shared input] B2M, CD1A, CD1B, CD1C, CD1D, HLA-A, HLA-B, HLA-C, HLA-E, HLA-F, HLA-G, HLA-H.
TRAV19 is functionally linked, without direction, to [same complex] CD8A, CD8B.
TRAV19 is inhibited by (-) [inhibition] CD101.